Batabulin (USAN/INN)
KEGG drug D06560

## Properties
* Formula: C13H7F6NO3S
* Exact mass: 371.0051
* Mol weight: 371.26

## Efficacy
* Antineoplastic, Tubulin polymerization inhibitor

## Pathways of the targets
* Gap junction (hsa04540)

## Classification
* Target-based classification of drugs > Not elsewhere classified > Cellular process > Cytoskeleton > TUBB

## Comment
* Chemical structure group: DG01412

## Cross-references
* CAS: 195533-53-0
* PubChem: 47208216
* PDB-CCD: T13[PDBj]
* LigandBox: D06560
